Pathway figure: 1A: Base excision repair (BER) pathway targets DNA damaged during replication or by environmental agents
Paper: Single nucleotide polymorphisms in DNA repair genes and prostate cancer risk. Jong Park, et al. Methods Mol Biol. ;471:361-385. PMC3968564, F1
Automatic matches of the figure's words to Homo sapiens gene names (unchecked): XRCC1, ERCC1, RAD23B, XPC, XPA, RAD51B, XRCC2, RAD51D, XRCC3, RAD51C, RAD52, XRCC4

Caption: 1A: Base excision repair (BER) pathway targets DNA damaged during replication or by environmental agents. The single damaged base in DNA caused by endogenous metabolism or environmental oxidizing agents result in DNA adducts. Base excision repair involves removing the mutated base out of the DNA and repairing the base alone. 1B: Nucleotide excision repair (NER) is associated with the repair of bulky adducts induced by several suspected environmental prostate cancer carcinogens. The NER pathway is a complex biochemical process that requires at least four steps: (a) damage recognition by a complex of bound proteins including xeroderma pigmentosum complementation group C (XPC), XPA, and replication protein A (RPA); (b) unwinding of the DNA by the transcription factor IIH (TFIIH) complex that includes XPD(ERCC2); (c) removal of the damaged single-stranded fragment (usually about 27–30 bp) by molecules including an ERCC1 and XPF complex and XPG; and (d) synthesis by DNA polymerases. 1C: Double-strand breaks are produced by replication failure or by DNA damaging agents. Two repair pathways exist to repair double strand breaks. The homologous recombination repair relies on DNA sequence complementarity between the intact chromatid and the damaged chromatid as the bases of stand exchange and repair. 1D: The non-homologous end-joining repair pathway requires direct DNA joining of the two double-strand-break ends.
